MNXR181067: alcohol dehydrogenase [NAD(P)+]

Reaction: NADH (MNXM10) + (2E,6E)-farnesal (MNXM1368735) + H(+) (MNXM1) = (2-trans,6-cis)-farnesol (MNXM30559) + NAD(+) (MNXM8)
Mass and charge balanced.
EC numbers: 1.1.1.71 (alcohol dehydrogenase [NAD(P)(+)])

The same reaction in each source database:
- ModelSEED rxn35731 (alcohol dehydrogenase [NAD(P)+]; ALCOHOL-DEHYDROGENASE-NADP+-RXN.c.metaexp.2-TRANS6-TRANS-FARNESAL_CPD-9102_NAD_NADH; alcohol dehydrogenase [NAD(P)]; alcohol:NAD(P)+ oxidoreductase; aldehyde reductase (NADPH/NADH); retinal reductase): NAD + (2E,6Z)-3,7,11-trimethyldodeca-2,6,10-trien-1-ol = NADH + H+ + 2-trans,6-trans-Farnesal
